RHEA:30515: thermospermine synthase

Enzyme classification: EC 2.5.1.79, thermospermine synthase
Equation: S-adenosyl 3-(methylsulfanyl)propylamine + spermidine = thermospermine + S-methyl-5'-thioadenosine + H(+)
Left side:
- S-adenosyl 3-(methylsulfanyl)propylamine [S-adenosylmethioninaminium]: CHEBI:57443; formula C14H24N6O3S, charge 2; SMILES C[S+](CCC[NH3+])C[C@H]1O[C@@H](n2cnc3c(N)ncnc32)[C@H](O)[C@@H]1O
- spermidine [spermidine(3+)]: CHEBI:57834; formula C7H22N3, charge 3; SMILES [NH3+]CCCC[NH2+]CCC[NH3+]
Right side:
- thermospermine [thermosperminium(4+)]: CHEBI:59903; formula C10H30N4, charge 4; SMILES [NH3+]CCCC[NH2+]CCC[NH2+]CCC[NH3+]
- S-methyl-5'-thioadenosine [5'-S-methyl-5'-thioadenosine]: CHEBI:17509; formula C11H15N5O3S, charge 0; SMILES CSC[C@H]1O[C@@H](n2cnc3c(N)ncnc32)[C@H](O)[C@@H]1O
- H(+) [hydron]: CHEBI:15378; formula H, charge 1; SMILES [H+]
Reaction SMILES (left to right): C[S+](CCC[NH3+])C[C@H]1O[C@@H](N2C=NC3=C2N=CN=C3N)[C@H](O)[C@@H]1O.[NH3+]CCCC[NH2+]CCC[NH3+]>>[NH3+]CCCC[NH2+]CCC[NH2+]CCC[NH3+].CSC[C@H]1O[C@@H](N2C=NC3=C2N=CN=C3N)[C@H](O)[C@@H]1O.[H+]
Status: approved, chemically balanced.
Gene Ontology function: GO:0010487 thermospermine synthase activity
Cross-references: KEGG R09531; MetaCyc RXN-11190

Enzymes curated in Swiss-Prot (8 proteins, 8 organisms):
- Arabidopsis thaliana (Mouse-ear cress): ACL5, Thermospermine synthase ACL5 (Q9S7X6; experimental; PMID:17560575)
- Escherichia coli (strain K12): speE, Polyamine aminopropyltransferase (P09158; experimental; PMID:4572733)
- Hyperthermus butylicus (strain DSM 5456 / JCM 9403 / PLM1-5): speE1, Polyamine aminopropyltransferase 1 (A2BIX4; experimental; PMID:19822146)
- Pyrobaculum aerophilum (strain ATCC 51768 / DSM 7523 / JCM 9630 / CIP 104966 / NBRC 100827 / IM2): speE, Polyamine aminopropyltransferase (Q8ZXM4; experimental; PMID:19822146)
- Saccharolobus solfataricus (strain ATCC 35092 / DSM 1617 / JCM 11322 / P2) (Sulfolobus solfataricus): speE, Polyamine aminopropyltransferase (Q9UXE4; experimental; PMID:3096734)
- Thermus thermophilus (strain ATCC 27634 / DSM 579 / HB8): speE, Polyamine aminopropyltransferase (Q5SK28; experimental; PMID:21458463)
- Erythroxylum coca (Coca plant): SPDS1, Spermidine synthase 1 (A0A9E9KU69; physiological direction left-to-right; by similarity)
- Erythroxylum novogranatense (Peruvian coca) (Erythroxylum coca var. novogranatense): SPDS1, Spermidine synthase 1 (A0AAV8SEA8; physiological direction left-to-right; by similarity)

Literature: PMID:18599510, PMID:19075322, PMID:17560575
